epsilon-N-methyllysine
Mus musculus, Comparative Toxicogenomics Database, MeSH C005205

Effects on cell and tissue processes:
- [Arsenic Trioxide affects lysine metabolic process] which results in decreased abundance of epsilon-N-methyllysine, in Spermatogonia, Cell Line, Transformed (PMID 31846860)
